SC5bp-7 complex
Oryctolagus cuniculus, CORUM

Purification: affinity chromatography technologies
Reference: PMID 410885

Subunits (6):
- C5 (complement C5): Complement C5
- C6 (complement C6): Complement C6
- C7 (complement C7): Complement C7
- C8A (complement C8 alpha chain): Complement component C8 alpha chain
- C9 (complement C9): Complement component C9
- VTN (vitronectin): Vitronectin
